Relations of Homo sapiens LINC01342 in Comparative Toxicogenomics Database, through Pathway Commons

LINC01342 is affected by 4,4'-sulfonyldiphenol [PMID 31601247].